Curated model of A. baumannii ATCC 19606 (BioModels MODEL2406250008): Citrate cycle (TCA cycle); rn00620 Pyruvate metabolism; rn00650 Butanoate metabolism; rn01100 Metabolic pathways; rn01110 Biosynthesis of secondary metabolites; rn01120 Microbial metabolism in diverse environments; rn01200 Carbon metabolism
Organism: Acinetobacter baumannii ATCC 19606 = CIP 70.34 = JCM 6841
1 reaction and 1 gene.

- Acetate + Succinyl-CoA ⇌ Acetyl-CoA + Succinate in the cytoplasm. succinyl-CoA:acetate CoA-transferase (EC 2.8.3.18), encoded by PROKKA_01414.